Pathway figure: Cytotoxic and proapoptotic effects of alizarin in mice with Ehrlich solid tumor: novel insights into ERAlpha-mediated MDM2/p-Rb/E2F1 signaling pathway
Paper: Cytotoxic and proapoptotic effects of alizarin in mice with Ehrlich solid tumor: novel insights into ERα-mediated MDM2/p-Rb/E2F1 signaling pathway. Aya H. Eid, et al. Naunyn Schmiedebergs Arch Pharmacol. 2025 Jun 28;398(12). PMC12678513, F0
Text mining of the figure suggests these Homo sapiens genes: MDM2, BAX, E2F1, CASP3
Text mining of the figure suggests these Mus musculus genes: Mdm2, Bax, E2f1, Casp3

Caption: Schematic representation illustrates the micro-environment in the EST with overexpression of MDM2 and activation of E2F1 and hyperphosphorylation of RB because of estrogen receptor signaling; at the same time, the apoptotic function of p53 and its target genes is prohibited due to the overexpression of MDM2. The right side of the graphical abstract represents the mechanistic pathway by which alizarin worked on antagonizing ERα and consequently, MDM2/E2F1/p-Rb axis was downregulated, synchronously; the p53 tumor suppressor gene is liberated and reactivated once again to alleviate its target genes Bax and caspase 3 restoring the apoptotic function
